Protein: TDG (thymine DNA glycosylase)
Species: Homo sapiens
Database: PhosphoSitePlus regulatory sites
Protein type: DNA repair, damage; EC 3.2.2.29; Hydrolase; Nuclear receptor co-regulator
UniProt: Q13569

Modified sites with a known effect (1):
- K330 sumoylation: DAKKMAVkEEKYDPG | function: molecular association, regulation; protein conformation; enzymatic activity, induced | process: DNA repair, induced; DNA repair, altered | other binding: DNA (disrupted) | PMID 11889051; 15823533; 15959518; 21284855
